Tenofovir Metabolism Pathway
Source: PathBank, through Pathway Commons. Organism: Homo sapiens.
Genes (2): AK1, AK2
Small molecules (1): tenofovir (anhydrous)
Pathway Commons derived these pairs by rule from the database's reactions. Any PMIDs belong to those reactions, and may not test the pair.

Binary relations derived from the pathway's reactions:
- tenofovir (anhydrous) is consumed under control of AK1, AK2.